# transcription initiation factor TFIIB
KEGG ortholog K03124
Symbol: TFIIB, GTF2B, SUA7, tfb

Pathways:
  Basal transcription factors (map03022)
  Spinocerebellar ataxia (map05017)
  Viral carcinogenesis (map05203)

Functional classification:
  KEGG Orthology (KO) > Brite Hierarchies > Protein families: genetic information processing > Transcription machinery
  Transcription machinery > Eukaryotic type > RNA polymerase II system > Basal transcription factors > TFIIB
  Transcription machinery > Prokaryotic type > Archaeal type > Basal transcription factors > TFB

Genes in model organisms:
  Homo sapiens (human): GTF2B
  Mus musculus (house mouse): Gtf2b
  Drosophila melanogaster (fruit fly): TfIIB
  Caenorhabditis elegans (nematode): ttb-1
  Saccharomyces cerevisiae (budding yeast): SUA7
  Arabidopsis thaliana (thale cress): TFIIB, AT3G10330, pBRP2, AT3G57370, AT4G10680, PBRP
  Rattus norvegicus (rat): Gtf2b
  Danio rerio (zebrafish): gtf2b
  Schizosaccharomyces pombe (fission yeast): sua7
  Oryza sativa japonica (Japanese rice): 107276500, 107277507, 4331943, 4339510, P0569E11.1

Cross-references:
  COG: COG1405
  GO: 0016251

References:
  Deng W and Roberts SG. TFIIB and the regulation of transcription by RNA polymerase II. Chromosoma 116:417-29 (2007) doi:10.1007/s00412-007-0113-9
  Zhu Q et al. Rice TATA binding protein interacts functionally with transcription factor IIB and the RF2a bZIP transcriptional activator in an enhanced plant in vitro transcription system. Plant Cell 14:795-803 (2002) doi:10.1105/tpc.010364
  Ha I et al. Cloning of a human gene encoding the general transcription initiation factor IIB. Nature 352:689-95 (1991) PMID:1876184
